Pathogenesis and Function of Interleukin-35 in Rheumatoid Arthritis
Pathogenesis and Function of Interleukin-35 in Rheumatoid Arthritis. Pan Lin Xin, et al. Front Pharmacol. 2021;12:655114. PMC8155723, F3

The regulatory mechanism of IL- 35 in RA. IL-35 is secreted by Treg via JAK/STAT signaling pathway. Production of IL-35 and IL-10 triggers Th17 differentiation. In turn, IL-35 which produced by Treg cells, enhances IL-35 expression. Moreover, IL-35 also inhibits Ang2/Tie2 via NF-κB, and with the suppression of VEGF, VEGFR, Tie2, it causes angiogenesis. IL-35 also stimulates OPG secretion and competitively binded RANKL with OPG by inhibiting Wnt/β-catenin signaling pathway, and it inhibits bone destruction in the course of RA. Thus, IL-35 acts as an anti-inflammatory factor participating in RA via various pathways.

Candidate Homo sapiens genes, from OCR of the figure and alias matching: EBI3, IL12RB2, JAK1, JAK2, STAT1, STAT4
Candidate Mus musculus genes, from OCR of the figure and alias matching: Ebi3, Jak1, Jak2, Stat1, Stat4, Mmp23, Dkk1
